The antiviral IFN response in infected THP-1 cells
Suppression of the Interferon and NF-κB Responses by Severe Fever with Thrombocytopenia Syndrome Virus. Bingqian Qu, et al. J Virol. 2012 Aug;86(16):8388-8401. PMC3421730, F6

Pathway analysis of the antiviral IFN response in infected THP-1 cells. The IPA platform was used to analyze components of the IFN response involved in both IRF and NF-κB signaling. Fold changes of transcript expression levels of the genes in IRF and NF-κB signaling at 18 hpi were imported from the Agilent microarray analysis. Fold changes are shown in red (upregulation) and green (downregulation).

Text mining of the figure suggests these Homo sapiens genes: RIPK1, FADD, TRAF6, TRAF3, MAVS, ISG15, TANK, TBK1, UNK, IRF3, PIN1, JUN, IFNA4, IFNG
